Relations of Homo sapiens SNORD116-25 in Comparative Toxicogenomics Database, through Pathway Commons

SNORD116-25 is affected by benzo[a]pyrene [PMID 27901495]; potassium chromate [PMID 22714537]; sodium arsenite [PMID 22714537].